Curated chemical-gene interactions, Comparative Toxicogenomics Database
Organism: Gallus gallus

Interactions in context:
- 2-Propanol affects the reaction [the compound affects the polymerization of LYZ protein] (PMID 36058397)
- the compound affects the folding of and affects the polymerization of LYZ protein (PMID 36058397)
- Ammonium Sulfate affects the reaction [the compound affects the folding of and affects the polymerization of LYZ protein] (PMID 36058397)
- Ethanol affects the reaction [the compound affects the polymerization of LYZ protein] (PMID 36058397)
- Methanol affects the reaction [the compound affects the polymerization of LYZ protein] (PMID 36058397)
- Sodium Chloride affects the reaction [the compound affects the folding of and affects the polymerization of LYZ protein] (PMID 36058397)

Effects on cell and tissue processes:
- 2-Propanol affects the reaction [the compound results in increased amyloid fibril formation] (PMID 36058397)
- the compound results in increased amyloid fibril formation (PMID 36058397)
- Ammonium Sulfate affects the reaction [the compound results in increased amyloid fibril formation] (PMID 36058397)
- Ethanol affects the reaction [the compound results in increased amyloid fibril formation] (PMID 36058397)
- Methanol affects the reaction [the compound results in increased amyloid fibril formation] (PMID 36058397)
- Sodium Chloride affects the reaction [the compound results in increased amyloid fibril formation] (PMID 36058397)
- the compound results in increased positive regulation of necrotic cell death, in Embryo, Nonmammalian, Liver, Hepatocytes, Kidney, Kidney Cortex (PMID 33670635)
- the compound affects regulation of kidney development, in Embryo, Nonmammalian, Kidney, Kidney Tubules (PMID 33670635)

Compound: 6-hydroxy-5-((p- sulfophenyl)azo)-2-naphthalenesulfonic acid disodium salt (MeSH C005842)
